2-Hydroxyiminostilbene (cpd16408) in ModelSEED biochemistry

formula C14H11NO, charge 0, mass 209.0; SMILES Oc1ccc2c(c1)C=Cc1ccccc1N2; InChIKey FKCUOSGTQJAUQX-UHFFFAOYSA-N

KEGG C16604

Consumed in:
- 2-Hydroxyiminostilbene => 2-Hydroxycarbamazepine (rxn11846, EC 1.14.14.1)
- 2-Hydroxyiminostilbene => 2 H+ + 2H-Dibenz[b,f]azepin-2-one (rxn11847)